IGHG2: pathway-derived functional interactions
Reactome functional interaction network. Organism: Homo sapiens.

IGHG2 acts on [catalysis, same complex, shared input] VAV1, VAV2, VAV3.
IGHG2 acts on [catalysis] C2, C4A, C4B, RAC1.
IGHG2 acts on and is acted on by [activation, catalysis, same complex, shared input] C1QA, C1QB, C1QC.
IGHG2 acts on and is acted on by [catalysis, same complex, shared input] CD247, CD3G, FCGR1A, FCGR2A, FCGR3A, IGHV, IGHV1-2, IGHV1-46, IGHV1-69, IGHV2-5, IGHV2-70, IGHV3-11, IGHV3-13, IGHV3-23, IGHV3-30, IGHV3-33, IGHV3-48, IGHV3-53, IGHV3-7, IGHV3-9, IGHV4-34, IGHV4-39, IGHV4-59, IGHV7-81, IGKC, IGKV1-12, IGKV1-16, IGKV1-17, IGKV1-33, IGKV1-39, IGKV1-5, IGKV1D-12, IGKV1D-16, IGKV2-29, IGKV2-30, IGKV2D-28, IGKV2D-30, IGKV2D-40, IGKV3-11, IGKV3-15, IGKV3-20, IGKV3D-20, IGKV4-1, IGKV5-2, IGLC1, IGLC2, IGLC3, IGLC6, IGLC7, IGLV, IGLV1-40, IGLV1-44, IGLV1-47, IGLV1-51, IGLV2-11, IGLV2-14, IGLV2-23, IGLV2-8, IGLV3-1, IGLV3-19, IGLV3-21, IGLV3-25, IGLV3-27, IGLV6-57, IGLV7-43, PLCG1, PLCG2, SYK, V1-11, V1-13, V1-16, V1-20, V1-3, V1-5, V1-7, V1-9, V2-11, V2-15, V2-17, V2-19, V2-8, V3-2, V3-3, V3-4, V4-1, V4-2, V4-6, V5-1, V5-4, V5-6.
IGHG2 acts on and is acted on by [catalysis, shared input] IGHG1, IGHG3, IGHG4.
IGHG2 is acted on by [activation] CRP.
IGHG2 is acted on by [catalysis] FGR, FYN, HCK, LYN, SRC, YES1.
IGHG2 is functionally linked, without direction, to [same complex, shared input] CRK, DOCK1, ELMO1, ELMO2, PIK3CA, PIK3CB, PIK3R1, PIK3R2, SERPING1.
IGHG2 is functionally linked, without direction, to [same complex] C1R, C1S.
IGHG2 is functionally linked, without direction, to [shared input] ACTR2, ACTR3, ARPC1A, ARPC1B, ARPC2, ARPC3, ARPC4, ARPC5, MYH2, MYO1C.